MNXR168045: long-chain fatty acid omega-monooxygenase

Reaction: reduced [NADPH--hemoprotein reductase] + (9Z)-octadecenoate + O2 = oxidized [NADPH--hemoprotein reductase] + 18-hydroxy-(9Z)-octadecenoate + H2O
Not balanced or not checked.
Compounds:
- reduced [NADPH--hemoprotein reductase] (MNXM1090405; rheaG:11964)
- (9Z)-octadecenoate (MNXM1364393; chebi:30823), C18H33O2, charge -1, SMILES CCCCCCCC/C=C\CCCCCCCC(=O)[O-]
- O2 (MNXM735438; chebi:15379), O2, charge 0, SMILES O=O
- oxidized [NADPH--hemoprotein reductase] (MNXM1090406; rheaG:11965)
- 18-hydroxy-(9Z)-octadecenoate (MNXM5428; chebi:78424), C18H33O3, charge -1, SMILES O=C([O-])CCCCCCC/C=C\CCCCCCCCO
- H2O (WATER; mnx:WATER), H2O, charge 0, SMILES [H]O[H]
EC numbers: 1.14.14.80 (long-chain fatty acid omega-monooxygenase)

The same reaction in each source database:
- Rhea 41728: (9Z)-octadecenoate + reduced [NADPH--hemoprotein reductase] + O2 = 18-hydroxy-(9Z)-octadecenoate + oxidized [NADPH--hemoprotein reductase] + H2O + H(+)
